OptFlux repository model iCA1273: Glutamate Metabolism
Organism: an organism that the file does not name
4 reactions and 7 genes.

1. glutaminase (GLUN), EC 1.4.1.13, 1.4.7.1, 3.5.1.2
   L Glutamine + H2O => L Glutamate + Ammonium  (cytosol)
   Genes: ECW_m1982 or ECW_m0558 or ECW_m1653

2. Glutamate Decarboxylase (GLUDC), EC 4.1.1.15
   L Glutamate + H+ => 4 Aminobutanoate + CO2  (cytosol)
   Genes: ECW_m3780 or ECW_m1621

3. glutamate dehydrogenase NADP (GLUDy), EC 1.4.1.13, 1.4.1.3, 1.4.1.4
   L Glutamate + H2O + NADP+ <=> 2 Oxoglutarate + H+ + Nicotinamide adenine dinucleotide phosphate reduced + Ammonium  (cytosol)
   Genes: ECW_m1930

4. glutaminase (GLUNpp), EC 1.4.1.13, 1.4.7.1, 3.5.1.2
   L Glutamine + H2O => L Glutamate + Ammonium  (periplasm)
   Genes: ECW_m3215